Reaction: Premithramycin B (MNXM1372565) [side 1] + H(+) (MNXM1) [side 2] + ADP (MNXM40333) [side 2] + phosphate (MNXM9) [side 2] = Premithramycin B (MNXM1372565) [side 2] + ATP (MNXM3) [side 2] + H2O (WATER) [side 2]
Mass and charge balanced. Transport between compartments.
Compounds:
- Premithramycin B (MNXM1372565; seedM:cpd09141), C53H71O24, charge -1, SMILES CO[C@@H]1C(=O)C(C(C)=O)=C([O-])[C@@]2(O[C@H]3C[C@@H](O[C@H]4C[C@@H](O[C@H]5C[C@](C)(O)[C@H](O)[C@@H](C)O5)[C@@H](O)[C@@H](C)O4)[C@H](O)[C@@H](C)O3)C(=O)C3=C(C=C4C=C(O[C@H]5C[C@@H](O[C@H]6C[C@@H](O)[C@H](O)[C@@H](C)O6)[C@H](O)[C@@H](C)O5)C(C)=C(O)C4=C3O)C[C@@H]12
- H(+) (MNXM1; mnx:PROTON), H, charge 1, SMILES [H+]
- ADP (MNXM40333; chebi:456216), C10H12N5O10P2, charge -3, SMILES NC1=NC=NC2=C1N=CN2[C@@H]1O[C@H](COP(=O)([O-])OP(=O)([O-])[O-])[C@@H](O)[C@H]1O
- phosphate (MNXM9; chebi:43474), HO4P, charge -2, SMILES [H]OP(=O)([O-])[O-]
- ATP (MNXM3; chebi:30616), C10H12N5O13P3, charge -4, SMILES NC1=NC=NC2=C1N=CN2[C@@H]1O[C@H](COP(=O)([O-])OP(=O)([O-])OP(=O)([O-])[O-])[C@@H](O)[C@H]1O
- H2O (WATER; mnx:WATER), H2O, charge 0, SMILES [H]O[H]

The same reaction in each source database:
- ModelSEED: H2O [inside] + ATP [inside] + Premithramycin B [inside] = ADP [inside] + Phosphate [inside] + H+ [inside] + Premithramycin B [outside]

Names: xenobiotic-transporting ATPase; 3.6.3.44-RXN.ce.metaexp.CPD-14352_CPD-14352; ATP phosphohydrolase (steroid-exporting); ATP phosphohydrolase (xenobiotic-exporting); MDR protein; P-glycoprotein; PDR protein; multidrug-resistance protein; pleiotropic-drug-resistance protein; steroid-transporting ATPase
EC numbers: 3.6.3.44 (Transferred entry: 7.6.2.2)
Source identifiers: ModelSEED rxn18841
MetaNetX MNXR175143
